MNXR170992: fraxetin 5-hydroxylase

Reaction: reduced [NADPH--hemoprotein reductase] + fraxetin + O2 = oxidized [NADPH--hemoprotein reductase] + sideretin (reduced form) + H2O
Not balanced or not checked.
Compounds:
- reduced [NADPH--hemoprotein reductase] (MNXM1090405; rheaG:11964)
- fraxetin (MNXM53872; chebi:5169), C10H8O5, charge 0, SMILES COC1=C(O)C(O)=C2OC(=O)C=CC2=C1
- O2 (MNXM735438; chebi:15379), O2, charge 0, SMILES O=O
- oxidized [NADPH--hemoprotein reductase] (MNXM1090406; rheaG:11965)
- sideretin (reduced form) (MNXM746667; chebi:142095), C10H8O6, charge 0, SMILES COC1=C(O)C(O)=C2OC(=O)C=CC2=C1O
- H2O (WATER; mnx:WATER), H2O, charge 0, SMILES [H]O[H]
EC numbers: 1.14.14.164 (fraxetin 5-hydroxylase)

The same reaction in each source database:
- Rhea 57844: fraxetin + reduced [NADPH--hemoprotein reductase] + O2 = sideretin (reduced form) + oxidized [NADPH--hemoprotein reductase] + H2O + H(+)
